Curated chemical-gene interactions, Comparative Toxicogenomics Database
Organism: Mus musculus

Effects on cell and tissue processes:
- [bisphenol F affects thiazole metabolic process] which results in increased abundance of the compound, in Liver (PMID 38685157)

Compound: 2-acetylthiazole (MeSH C000706870)
